Left side:
- glycyl-L-glutamine [Gly-Gln zwitterion]: CHEBI:74392; formula C7H13N3O4, charge 0; SMILES NC(=O)CC[C@H](NC(=O)C[NH3+])C(=O)[O-]
- H2O [water]: CHEBI:15377; formula H2O, charge 0; SMILES O
Right side:
- L-glutamine [L-glutamine zwitterion]: CHEBI:58359; formula C5H10N2O3, charge 0; SMILES NC(=O)CC[C@H]([NH3+])C(=O)[O-]
- glycine [glycine zwitterion]: CHEBI:57305; formula C2H5NO2, charge 0; SMILES [NH3+]CC(=O)[O-]
Reaction SMILES (left to right): NC(=O)CC[C@H](NC(=O)C[NH3+])C(=O)[O-].[H]O[H]>>NC(=O)CC[C@H]([NH3+])C(=O)[O-].[NH3+]CC(=O)[O-]
Status: approved, chemically balanced.

These participants make up RHEA:37315: glycyl-L-glutamine + H2O = L-glutamine + glycine
Cross-references: MetaCyc RXN0-6983
